Hrq1 functions during error-free PRR
Organism: Saccharomyces cerevisiae S288C
Type: Gene Ontology causal activity model
Gene products: HRQ1

Activities:
1. activity of HRQ1 [mutant phenotype: PMID 36126066]
   is causally upstream of or within error-free postreplication DNA repair [mutant phenotype: PMID 36126066]